enabled by MRX6 Scer
GO-CAM causal activity model. Organism: Saccharomyces cerevisiae S288C.

Activities:
1. activity of MRX6 [GO_REF:0000015]

Gene products: MRX6